igsf10 (ZFIN:ZDB-GENE-130530-827)
GO-CAM causal activity model. Organism: Danio rerio.

Annotated activities:
- igsf10 acts causally upstream of or within gonadotrophin-releasing hormone neuronal migration to the hypothalamus [mutant phenotype: PMID 27137492]